Relations of Homo sapiens PAQR7 in Comparative Toxicogenomics Database, through Pathway Commons

PAQR7 is affected by Lactic Acid [PMID 30851411]; N(alpha)-methyl-L-tryptophan [PMID 31054353]; PhIP [PMID 20816883]; benzo[a]pyrene [PMID 27901495]; cisplatin [PMID 27392435]; copper(II) sulfate [PMID 19549813]; diuron [PMID 35967413]; mifepristone [PMID 17584828]; sunitinib [PMID 31533062]; temozolomide [PMID 31758290].